vwde (ZFIN:ZDB-GENE-060929-1226)
GO-CAM causal activity model. Organism: Danio rerio.

Annotated activities:
- seraf acts causally upstream of or within glial cell development [mutant phenotype: PMID 30924555]
- seraf acts causally upstream of or within retina development in camera-type eye [mutant phenotype: PMID 30924555]